Participants:
- 1-hexadecanoyl-sn-glycero-3-phospho-L-serine [1-palmitoyl-sn-glycero-3-phosphoserine(1−)]: CHEBI:75020; formula C22H43NO9P, charge -1; SMILES CCCCCCCCCCCCCCCC(=O)OC[C@@H](O)COP(=O)([O-])OC[C@H]([NH3+])C(=O)[O-]
- (9Z)-octadecenoyl-CoA [oleoyl-CoA(4−)]: CHEBI:57387; formula C39H64N7O17P3S, charge -4; SMILES CCCCCCCC/C=C\CCCCCCCC(=O)SCCNC(=O)CCNC(=O)[C@H](O)C(C)(C)COP(=O)([O-])OP(=O)([O-])OC[C@H]1O[C@@H](n2cnc3c(N)ncnc32)[C@H](O)[C@@H]1OP(=O)([O-])[O-]
- 1-hexadecanoyl-2-(9Z-octadecenoyl)-sn-glycero-3-phospho-L-serine [1-palmitoyl-2-oleoyl-sn-glycero-3-phosphoserine(1−)]: CHEBI:75029; formula C40H75NO10P, charge -1; SMILES CCCCCCCC/C=C\CCCCCCCC(=O)O[C@H](COC(=O)CCCCCCCCCCCCCCC)COP(=O)([O-])OC[C@H]([NH3+])C(=O)[O-]
- CoA [coenzyme A(4−)]: CHEBI:57287; formula C21H32N7O16P3S, charge -4; SMILES CC(C)(COP(=O)([O-])OP(=O)([O-])OC[C@H]1O[C@@H](n2cnc3c(N)ncnc32)[C@H](O)[C@@H]1OP(=O)([O-])[O-])[C@@H](O)C(=O)NCCC(=O)NCCS
Reaction SMILES (left to right): CCCCCCCCCCCCCCCC(=O)OC[C@@H](O)COP(=O)([O-])OC[C@H]([NH3+])C(=O)[O-].CCCCCCCC/C=C\CCCCCCCC(=O)SCCNC(=O)CCNC(=O)[C@H](O)C(C)(C)COP(=O)([O-])OP(=O)([O-])OC[C@H]1O[C@@H](N2C=NC3=C2N=CN=C3N)[C@H](O)[C@@H]1OP(=O)([O-])[O-]>>CCCCCCCC/C=C\CCCCCCCC(=O)O[C@H](COC(=O)CCCCCCCCCCCCCCC)COP(=O)([O-])OC[C@H]([NH3+])C(=O)[O-].CC(C)(COP(=O)([O-])OP(=O)([O-])OC[C@H]1O[C@@H](N2C=NC3=C2N=CN=C3N)[C@H](O)[C@@H]1OP(=O)([O-])[O-])[C@@H](O)C(=O)NCCC(=O)NCCS
Status: approved, chemically balanced.

Enzymes curated in Swiss-Prot (6 proteins, 4 organisms):
- Homo sapiens (Human): LPCAT4, Lysophospholipid acyltransferase LPCAT4 (Q643R3; physiological direction left-to-right; experimental; PMID:18458083); LPCAT3, Lysophospholipid acyltransferase 5 (Q6P1A2; physiological direction left-to-right; experimental; PMID:18195019)
- Bos taurus (Bovine): LPCAT3, Lysophospholipid acyltransferase 5 (Q3SZL3; physiological direction left-to-right; by similarity)
- Mus musculus (Mouse): Lpcat4, Lysophospholipid acyltransferase LPCAT4 (Q6NVG1; physiological direction left-to-right; by similarity); Lpcat3, Lysophospholipid acyltransferase 5 (Q91V01; physiological direction left-to-right; by similarity)
- Rattus norvegicus (Rat): Lpcat3, Lysophospholipid acyltransferase 5 (Q5FVN0; physiological direction left-to-right; by similarity)

Literature: PMID:18195019, PMID:18458083

These participants make up RHEA:37531: 1-hexadecanoyl-sn-glycero-3-phospho-L-serine + (9Z)-octadecenoyl-CoA = 1-hexadecanoyl-2-(9Z-octadecenoyl)-sn-glycero-3-phospho-L-serine + CoA
Gene Ontology function: GO:0106263 1-acylglycerophosphoserine O-acyltransferase activity
Specific form of: a 1-acyl-sn-glycero-3-phospho-L-serine + an acyl-CoA = a 1,2-diacyl-sn-glycero-3-phospho-L-serine + CoA (RHEA:33191)
